Organism: Haemophilus influenzae (strain PittEE)

Member: Glycerol-3-phosphate acyltransferase, gene plsY (CGSHiEE_01725), UniProt A5UAM4, EC 2.3.1.275
  an acyl phosphate + sn-glycerol 3-phosphate = a 1-acyl-sn-glycero-3-phosphate + phosphate [RHEA:34075]
  Location: Cell inner membrane; Multi-pass membrane protein
  Function: Catalyzes the transfer of an acyl group from acyl-phosphate (acyl-PO(4)) to glycerol-3-phosphate (G3P) to form lysophosphatidic acid (LPA). This enzyme utilizes acyl-phosphate as fatty acyl donor, but not acyl-CoA or acyl-ACP.
  Evidence for the pathway: by sequence model

Pathway: phospholipid metabolism (lipid metabolism) in Haemophilus influenzae (strain PittEE).
